Reaction: 3-Phenylpropionaldoxim (MNXM1104970) + CO2 (MNXM13) + 2 NADP(+) (MNXM5) + 3 H2O (WATER) = 2 H(+) (MNXM1) + 2 O2 (MNXM735438) + 2 NADPH (MNXM738702) + L-homophenylalanine (MNXM7479)
Mass and charge balanced.
Compounds:
- 3-Phenylpropionaldoxim (MNXM1104970; keggC:C17236), C9H11NO, charge 0, SMILES O/N=C/CCC1=CC=CC=C1
- CO2 (MNXM13; chebi:16526), CO2, charge 0, SMILES O=C=O
- NADP(+) (MNXM5; chebi:58349), C21H25N7O17P3, charge -3, SMILES NC(=O)C1=CC=C[N+]([C@@H]2O[C@H](COP(=O)([O-])OP(=O)([O-])OC[C@H]3O[C@@H](N4C=NC5=C4N=CN=C5N)[C@H](OP(=O)([O-])[O-])[C@@H]3O)[C@@H](O)[C@H]2O)=C1
- H2O (WATER; mnx:WATER), H2O, charge 0, SMILES [H]O[H]
- H(+) (MNXM1; mnx:PROTON), H, charge 1, SMILES [H+]
- O2 (MNXM735438; chebi:15379), O2, charge 0, SMILES O=O
- NADPH (MNXM738702; chebi:57783), C21H26N7O17P3, charge -4, SMILES NC(=O)C1=CN([C@@H]2O[C@H](COP(=O)([O-])OP(=O)([O-])OC[C@H]3O[C@@H](N4C=NC5=C4N=CN=C5N)[C@H](OP(=O)([O-])[O-])[C@@H]3O)[C@@H](O)[C@H]2O)C=CC1
- L-homophenylalanine (MNXM7479; chebi:43103), C10H13NO2, charge 0, SMILES N[C@@H](CCC1=CC=CC=C1)C(=O)O

The same reaction in each source database:
- KEGG: L-Homophenylalanine + 2 Oxygen + 2 NADPH + 2 H+ <=> 3-Phenylpropionaldoxim + 2 NADP+ + CO2 + 3 H2O
- ModelSEED: 2 NADPH + 2 O2 + 2 H+ + L-Homophenylalanine = 3 H2O + 2 NADP + CO2 + 3-Phenylpropionaldoxim

Names: L-phenylalanine,NADPH:oxygen oxidoreductase (N-hydroxylating, decarboxylating); L-phenylalanine,NADPH:oxygen oxidoreductase (N-hydroxylating,decarboxylating); R08655
EC numbers: 1.14.13.-
Source identifiers: KEGG R08655, ModelSEED rxn14127
MetaNetX MNXR112171
